2-Hydroxytetracosanoic acid (cpd19326) in ModelSEED biochemistry

formula C24H47O3, charge -1, mass 384.0; SMILES CCCCCCCCCCCCCCCCCCCCCCC(O)C(=O)[O-]; InChIKey MSUOLNSQHLHDAS-UHFFFAOYSA-M

Synonyms: 2-hydroxylignoceritate; 2-hydroxylignoceritic acid; 2-hydroxytetracosanoate

KEGG C17873; MetaCyc CPD-8472

Formed in:
- H2O + NADP + 18 H+ + bixin aldehyde => NADPH + 2-Hydroxytetracosanoic acid (rxn36562, EC 1.2.1.5)
- H2O + NAD + 18 H+ + bixin aldehyde => NADH + 2-Hydroxytetracosanoic acid (rxn36563, EC 1.2.1.5)